Armc10 (MGI:MGI:1914461)
GO-CAM causal activity model. Organism: Mus musculus.

Other statements:
- Armc10 (located in mitochondrion) [PMID 18614015]